TIA1: innate immunity interactions
Curated in InnateDB. Organism: Homo sapiens.

- NME2 physically associates with TIA1 promoter (physical association; TIA1 DNA). chromatin immunoprecipitation assay, epithelial cell of lung, lung adenocarcinoma cell line, PMID 25249619
- TIA1 physically associates with TGFB1 mRNA (physical association; TIA1 DNA). anti bait coimmunoprecipitation, eosinophilic myeloblast, peripheral blood, PMID 18188456